EC 2.3.2.B16: cyclo-(L-Trp-L-Trp) synthase (BRENDA)
Synonyms: amir_4627, CDPS, CWPS1NS1868, CWWS1D46488, CWWS1NB2774, CWWS1NB5414, CWWS1NB5737, CWWS2D46488, cyclo-(L-Trp-L-Leu) synthase, cyclo-(L-Trp-L-Pro) synthase, cyclo-(L-Trp-L-Trp) synthase, cyclodipeptide synthase, DmtB, dmtB1, NascA, NcdA, NozA

Protein:
- Streptomyces purpureus, Streptomyces purpureus NRRL B-5737, Streptomyces sp. NRRL S-1868, Streptomyces xanthophaeus, Streptomyces xanthophaeus NRRL B-5414 [Liu 2018]
- SCATT_42550 (F8JRC6), SCATT_09020 (F8JX03); Streptomyces cattleya, Streptomyces cattleya ATCC 35852, Streptomyces cattleya DSM 46488, Streptomyces cattleya JCM 4925, Streptomyces cattleya NBRC 14057, Streptomyces cattleya NRRL 8057 [Liu 2018]
- SLAV_12475 (A0A2K8PC82); Streptomyces lavendulae, Streptomyces lavendulae NRRL B-2774 [Liu 2018]

Natural substrates and products:
- 2 L-tryptophanyl-tRNATrp -> 2 tRNATrp + cyclo(L-tryptophanyl-L-tryptophanyl); Streptomyces purpureus, Streptomyces xanthophaeus, Streptomyces sp. NRRL S-1868, Streptomyces xanthophaeus NRRL B-5414, Streptomyces purpureus NRRL B-5737 [Liu 2018]
- L-tryptophanyl-tRNATrp + L-alanyl-tRNAAla -> tRNATrp + tRNAAla + cyclo(L-tryptophanyl-L-alanyl); Streptomyces sp. NRRL S-1868 [Liu 2018]
- L-tryptophanyl-tRNATrp + L-leucyl-tRNALeu -> tRNATrp + tRNALeu + cyclo(L-tryptophanyl-L-leucyl); Streptomyces cattleya, Streptomyces cattleya ATCC 35852, Streptomyces cattleya NRRL 8057, Streptomyces cattleya DSM 46488, Streptomyces cattleya JCM 4925, Streptomyces cattleya NBRC 14057 [Liu 2018]
- L-tryptophanyl-tRNATrp + L-prolyl-tRNAPro -> tRNATrp + tRNAPro + cyclo(L-tryptophanyl-L-prolyl); Streptomyces cattleya, Streptomyces lavendulae, Streptomyces sp. NRRL S-1868, Streptomyces cattleya ATCC 35852, Streptomyces cattleya NRRL 8057, Streptomyces lavendulae NRRL B-2774, Streptomyces cattleya DSM 46488, Streptomyces cattleya JCM 4925, Streptomyces cattleya NBRC 14057 [Liu 2018]

Function:
- evolution (phylogenetic analysis of tryptophan-containing cyclodipeptide synthases); Streptomyces purpureus, Streptomyces cattleya, Streptomyces lavendulae, Streptomyces sp. NRRL S-1868 [Liu 2018]
- physiological function (the enzyme is a tryptophan-containing cyclodipeptide synthase); Streptomyces purpureus, Streptomyces cattleya, Streptomyces lavendulae, Streptomyces xanthophaeus, Streptomyces sp. NRRL S-1868 [Liu 2018]

Cloning:
- gene SCATT_09020, phylogenetic analysis, recombinant overexpression in Escherichia coli; Streptomyces cattleya [Liu 2018]
- gene SCATT_42550, phylogenetic analysis, recombinant overexpression in Escherichia coli; Streptomyces cattleya [Liu 2018]
- gene SLAV_12475, phylogenetic analysis, recombinant overexpression in Escherichia coli; Streptomyces lavendulae [Liu 2018]
- phylogenetic analysis, recombinant overexpression in Escherichia coli; Streptomyces purpureus, Streptomyces sp. NRRL S-1868 [Liu 2018]
- recombinant overexpression in Escherichia coli; Streptomyces xanthophaeus [Liu 2018]

Names used:
- CDPS; Streptomyces purpureus, Streptomyces cattleya, Streptomyces lavendulae, Streptomyces xanthophaeus, Streptomyces sp. NRRL S-1868 [Liu 2018]
- CWPS1NS1868; Streptomyces sp. NRRL S-1868 [Liu 2018]
- CWWS1D46488; Streptomyces cattleya [Liu 2018]
- CWWS1NB2774; Streptomyces lavendulae [Liu 2018]
- CWWS1NB5414; Streptomyces xanthophaeus [Liu 2018]
- CWWS1NB5737; Streptomyces purpureus [Liu 2018]
- CWWS2D46488; Streptomyces cattleya [Liu 2018]
- cyclo-(L-Trp-L-Leu) synthase; Streptomyces cattleya [Liu 2018]
- cyclo-(L-Trp-L-Pro) synthase; Streptomyces cattleya, Streptomyces lavendulae [Liu 2018]
- cyclo-(L-Trp-L-Trp) synthase; Streptomyces purpureus, Streptomyces xanthophaeus, Streptomyces sp. NRRL S-1868 [Liu 2018]
- cyclodipeptide synthase; Streptomyces purpureus, Streptomyces cattleya, Streptomyces lavendulae, Streptomyces xanthophaeus, Streptomyces sp. NRRL S-1868 [Liu 2018]

References:
[Liu 2018] Liu, J.; Yu, H.; Li, S.M. Expanding tryptophan-containing cyclodipeptide synthase spectrum by identification of nine members from Streptomyces strains (2018), Appl. Microbiol. Biotechnol., 102, 4435-4444 .